SynGO synapse annotation of Akap7
Organism: Mus musculus
Type: Gene Ontology causal activity model
Rationale: Authors investigate the effect of the AKAP7 deletion in the dentate gyrus region of the hippocampus. To do this, they induced LTP in the MF-CA3 synapse, a presynaptic form of LTP that is known to be dependent on PKA and it is expressed presynaptically. cAMP-induced LTP application was monitored with extracellular field excitatory postsynaptic potential (fEPSP) recordings as well as with whole-cell recordings of NMDA receptor (NMDAR)-mediated excitatory postsynaptic currents (EPSCs) in WT and KO organotypic slices. In both cases, the response in the KO was severely reduced as compared to WT slices.. Experimental description: "Generation of AKAP7 KO and floxed AKAP7 mouse lines was described previously (Jones et al., 2012). We generated tissue-specific DG-KO animals by crossing Akap7lox/lox to Pomc-Cre+;Akap7+/- animals, which express Cre recombinase primarily in the hypothalamus and dentate gyrus."
Gene products: Akap7

Annotated activities:
1. activity of Akap7 [PMID 27911261]
   part of: modulation of chemical synaptic transmission (occurs in hippocampal mossy fiber to CA3 synapse) [PMID 27911261]